# phosphatidylglycerol lysyltransferase
KEGG ortholog K14205
Symbol: mprF, fmtC
EC: 2.3.2.3

Pathways:
  Cationic antimicrobial peptide (CAMP) resistance (map01503)
  Two-component system (map02020)
  Staphylococcus aureus infection (map05150)

Modules:
  Cationic antimicrobial peptide (CAMP) resistance, lysyl-phosphatidylglycerol (L-PG) synthase MprF (M00726)

Functional classification:
  KEGG Orthology (KO) > Brite Hierarchies > Protein families: signaling and cellular processes > Antimicrobial resistance genes
  Enzymes > 2. Transferases > 2.3  Acyltransferases > 2.3.2  Aminoacyltransferases > 2.3.2.3  lysyltransferase
  Antimicrobial resistance genes > Gene sets > CAMP resistance modules > Cationic antimicrobial peptide (CAMP) resistance, lysyl-phosphatidylglycerol (L-PG) synthase MprF

Genes in model organisms:
  Bacillus subtilis subsp. subtilis 168: mprF
  Pseudomonas aeruginosa PAO1: PA0920

Cross-references:
  COG: COG0392 COG2898
  GO: 0050071
  TC: 2.A.1.3.37

References:
  Li M et al. Gram-positive three-component antimicrobial peptide-sensing system. Proc Natl Acad Sci U S A 104:9469-74 (2007) doi:10.1073/pnas.0702159104
  Oku Y et al. Characterization of the Staphylococcus aureus mprF gene, involved in lysinylation of phosphatidylglycerol. Microbiology 150:45-51 (2004) doi:10.1099/mic.0.26706-0
